MNXR121178: reaction in the MetaNetX namespace

Reaction: hydrogen sulfide + H(+) + 2 an electron-transfer quinone + a [DsrC protein]-dithiol = 2 an electron-transfer quinol + a [DsrC protein]-trisulfide
Mass and charge balanced.
Compounds:
- hydrogen sulfide (MNXM1366460; chebi:29919), HS, charge -1, SMILES [H][S-]
- H(+) (MNXM1; mnx:PROTON), H, charge 1, SMILES [H+]
- an electron-transfer quinone (MNXM2824; metacycM:ETR-Quinones), C6O2*4, charge 0, SMILES [*]C1=C([*])C(=O)C([*])=C([*])C1=O
- a [DsrC protein]-dithiol (MNXM727374; metacycM:DsrC-L-Cysteine), C6H10N2O2S2*3, charge 0, SMILES [*]N[C@@H](CS)C(=O)[*]N[C@@H](CS)C([*])=O
- an electron-transfer quinol (MNXM162252; metacycM:ETR-Quinols), C6H2O2*4, charge 0, SMILES [*]C1=C([*])C(O)=C([*])C([*])=C1O
- a [DsrC protein]-trisulfide (MNXM164437; metacycM:DsrC-trisulfides), C6H8N2O2S3*3, charge 0, SMILES [*]N[C@H]1CSSSC[C@@H](C([*])=O)N[*]C1=O
EC numbers: 1.8.5.h

The same reaction in each source database:
- MetaCyc RXN-17804: hydrogen sulfide + a [DsrC protein]-dithiol + 2 an electron-transfer quinone <= a [DsrC protein]-trisulfide + 2 an electron-transfer quinol
